Reaction: 1 2 diacylglycerol lactis specific (MNXM1091586) + 100 phosphate (MNXM9) = Phosphatidic acid Lactis specific (MNXM1093593) + 100 H2O (WATER)
Not balanced or not checked.
Compounds:
- 1 2 diacylglycerol lactis specific (MNXM1091586; biggM:12dgr_LLA)
- phosphate (MNXM9; chebi:43474), HO4P, charge -2, SMILES [H]OP(=O)([O-])[O-]
- Phosphatidic acid Lactis specific (MNXM1093593; biggM:pa_LLA)
- H2O (WATER; mnx:WATER), H2O, charge 0, SMILES [H]O[H]

The same reaction in each source database:
- BiGG: Phosphate + 0.01 1 2 diacylglycerol  lactis specific = H2O H2O + 0.01 Phosphatidic acid  Lactis specific

Names: Phosphatidic acid phosphatase

Source identifiers: BiGG PAP_LLA
MetaNetX MNXR160307
